EC 1.14.99.44: diapolycopene oxygenase

Class: Oxidoreductases (EC 1.-.-.-) > Acting on paired donors, with incorporation or reduction of molecular oxygen. The oxygen incorporated need not be derived from O2 (EC 1.14.-.-) > Miscellaneous (EC 1.14.99.-)
Reaction catalysed:
- all-trans-4,4'-diapolycopene + 4 AH2 + 4 O2 = all-trans-4,4'-diapolycopene-4,4'-dial + 4 A + 6 H2O
Rhea reactions: all-trans-4,4'-diapolycopene + 4 AH2 + 4 O2 = all-trans-4,4'-diapolycopene-4,4'-dial + 4 A + 6 H2O (RHEA:31019)
Comments:
- Little activity with neurosporene or lycopene.
- Involved in the biosynthesis of C30 carotenoids such as staphyloxanthin.
- The enzyme oxidizes each methyl group to the hydroxymethyl and then a dihydroxymethyl group, followed by the spontaneous loss of water to give an aldehyde group.
Cofactors recorded on its proteins: FAD (1)
Pathways recorded on its proteins:
- Carotenoid biosynthesis (1)

Swiss-Prot proteins (1 in 1 organisms):
- Methylomonas sp: crtNb (Q4VKU9)
